Ioxitalamic acid
KEGG drug group DG01176

[Members]
  D07418  Ioxitalamic acid (INN)
  D08084  Meglumine ioxitalamate

[Comment]
  ATC code: V08AA05
